RNF2: innate immunity interactions (part 1 of 2)
Curated in InnateDB. Organism: Homo sapiens.

EED physically associates with RNF2 (physical association). anti bait coimmunoprecipitation, epithelial cell, prostate gland, PMID 24457600
RNF2 (RING1B physically associates with BCOR (physical association). anti bait coimmunoprecipitation, epithelial cell, prostate gland, PMID 24457600
RNF2 (RING1B physically associates with TRIM28 (physical association). anti bait coimmunoprecipitation, epithelial cell, prostate gland, PMID 24457600
RNF2 (RING1B) physically associates with ABCE1 (physical association). anti bait coimmunoprecipitation, epithelial cell, prostate gland, PMID 24457600
RNF2 (RING1B) physically associates with ABCF1 (physical association). anti bait coimmunoprecipitation, epithelial cell, prostate gland, PMID 24457600
RNF2 (RING1B) physically associates with ACACA (physical association). anti bait coimmunoprecipitation, epithelial cell, prostate gland, PMID 24457600
RNF2 (RING1B) physically associates with ACTG1 (physical association). anti bait coimmunoprecipitation, epithelial cell, prostate gland, PMID 24457600
RNF2 (RING1B) physically associates with ADAR (physical association). anti bait coimmunoprecipitation, epithelial cell, prostate gland, PMID 24457600
RNF2 (RING1B) physically associates with ADNP (physical association). anti bait coimmunoprecipitation, epithelial cell, prostate gland, PMID 24457600
RNF2 (RING1B) physically associates with AFG3L2 (physical association). anti bait coimmunoprecipitation, epithelial cell, prostate gland, PMID 24457600
RNF2 (RING1B) physically associates with AGK (physical association). coimmunoprecipitation, epithelial cell, prostate gland, PMID 24457600
RNF2 (RING1B) physically associates with AIFM1 (physical association). anti bait coimmunoprecipitation, epithelial cell, prostate gland, PMID 24457600
RNF2 (RING1B) physically associates with AKAP8 (physical association). anti bait coimmunoprecipitation, epithelial cell, prostate gland, PMID 24457600
RNF2 (RING1B) physically associates with AKAP8L (physical association). anti bait coimmunoprecipitation, epithelial cell, prostate gland, PMID 24457600
RNF2 (RING1B) physically associates with AKAP9 (physical association). anti bait coimmunoprecipitation, epithelial cell, prostate gland, PMID 24457600
RNF2 (RING1B) physically associates with ALYREF (physical association). anti bait coimmunoprecipitation, epithelial cell, prostate gland, PMID 24457600
RNF2 (RING1B) physically associates with ANK3 (physical association). anti bait coimmunoprecipitation, epithelial cell, prostate gland, PMID 24457600
RNF2 (RING1B) physically associates with APOOL (physical association). coimmunoprecipitation, epithelial cell, prostate gland, PMID 24457600
RNF2 (RING1B) physically associates with AQR (physical association). anti bait coimmunoprecipitation, epithelial cell, prostate gland, PMID 24457600
RNF2 (RING1B) physically associates with AR (physical association; AR DNA). anti bait coimmunoprecipitation, epithelial cell, prostate gland, PMID 24457600
RNF2 (RING1B) physically associates with ARCN1 (physical association). coimmunoprecipitation, epithelial cell, prostate gland, PMID 24457600
RNF2 (RING1B) physically associates with ARL1 (physical association). coimmunoprecipitation, epithelial cell, prostate gland, PMID 24457600
RNF2 (RING1B) physically associates with ARPC4 (physical association). coimmunoprecipitation, epithelial cell, prostate gland, PMID 24457600
RNF2 (RING1B) physically associates with ATAD3A (physical association). anti bait coimmunoprecipitation, epithelial cell, prostate gland, PMID 24457600
RNF2 (RING1B) physically associates with ATL3 (physical association). anti bait coimmunoprecipitation, epithelial cell, prostate gland, PMID 24457600
RNF2 (RING1B) physically associates with ATP2A2 (physical association). anti bait coimmunoprecipitation, epithelial cell, prostate gland, PMID 24457600
RNF2 (RING1B) physically associates with ATP5B (physical association). anti bait coimmunoprecipitation, epithelial cell, prostate gland, PMID 24457600
RNF2 (RING1B) physically associates with ATP5C1 (physical association). anti bait coimmunoprecipitation, epithelial cell, prostate gland, PMID 24457600
RNF2 (RING1B) physically associates with ATP5F1 (physical association). anti bait coimmunoprecipitation, epithelial cell, prostate gland, PMID 24457600
RNF2 (RING1B) physically associates with ATP5I (physical association). anti bait coimmunoprecipitation, epithelial cell, prostate gland, PMID 24457600
RNF2 (RING1B) physically associates with ATP5O (physical association). coimmunoprecipitation, epithelial cell, prostate gland, PMID 24457600
RNF2 (RING1B) physically associates with BAZ1B (physical association). anti bait coimmunoprecipitation, epithelial cell, prostate gland, PMID 24457600
RNF2 (RING1B) physically associates with BCLAF1 (physical association). anti bait coimmunoprecipitation, epithelial cell, prostate gland, PMID 24457600
RNF2 (RING1B) physically associates with BMI1 (physical association). anti bait coimmunoprecipitation, epithelial cell, prostate gland, PMID 24457600
RNF2 (RING1B) physically associates with BMS1 (physical association). anti bait coimmunoprecipitation, epithelial cell, prostate gland, PMID 24457600
RNF2 (RING1B) physically associates with BOP1 (physical association). anti bait coimmunoprecipitation, epithelial cell, prostate gland, PMID 24457600
RNF2 (RING1B) physically associates with C17orf85 (physical association). anti bait coimmunoprecipitation, epithelial cell, prostate gland, PMID 24457600
RNF2 (RING1B) physically associates with CALR (physical association). anti bait coimmunoprecipitation, epithelial cell, prostate gland, PMID 24457600
RNF2 (RING1B) physically associates with CANX (physical association). anti bait coimmunoprecipitation, epithelial cell, prostate gland, PMID 24457600
RNF2 (RING1B) physically associates with CAPRIN1 (physical association). anti bait coimmunoprecipitation, epithelial cell, prostate gland, PMID 24457600
RNF2 (RING1B) physically associates with CBX1 (physical association). anti bait coimmunoprecipitation, epithelial cell, prostate gland, PMID 24457600
RNF2 (RING1B) physically associates with CBX2 (physical association). anti bait coimmunoprecipitation, epithelial cell, prostate gland, PMID 24457600
RNF2 (RING1B) physically associates with CBX3 (physical association). anti bait coimmunoprecipitation, epithelial cell, prostate gland, PMID 24457600
RNF2 (RING1B) physically associates with CBX4 (physical association). anti bait coimmunoprecipitation, epithelial cell, prostate gland, PMID 24457600
RNF2 (RING1B) physically associates with CBX6 (physical association). anti bait coimmunoprecipitation, epithelial cell, prostate gland, PMID 24457600
RNF2 (RING1B) physically associates with CBX7 (physical association). anti bait coimmunoprecipitation, epithelial cell, prostate gland, PMID 24457600
RNF2 (RING1B) physically associates with CBX8 (physical association). anti bait coimmunoprecipitation, epithelial cell, prostate gland, PMID 24457600
RNF2 (RING1B) physically associates with CCT3 (physical association). anti bait coimmunoprecipitation, epithelial cell, prostate gland, PMID 24457600
RNF2 (RING1B) physically associates with CDK1 (physical association). anti bait coimmunoprecipitation, epithelial cell, prostate gland, PMID 24457600
RNF2 (RING1B) physically associates with CEBPZ (physical association). anti bait coimmunoprecipitation, epithelial cell, prostate gland, PMID 24457600
RNF2 (RING1B) physically associates with CHCHD3 (physical association). anti bait coimmunoprecipitation, epithelial cell, prostate gland, PMID 24457600
RNF2 (RING1B) physically associates with CHD4 (physical association). anti bait coimmunoprecipitation, epithelial cell, prostate gland, PMID 24457600
RNF2 (RING1B) physically associates with CHTOP (physical association). anti bait coimmunoprecipitation, epithelial cell, prostate gland, PMID 24457600
RNF2 (RING1B) physically associates with CIRBP (physical association). coimmunoprecipitation, epithelial cell, prostate gland, PMID 24457600
RNF2 (RING1B) physically associates with CIRH1A (physical association). anti bait coimmunoprecipitation, epithelial cell, prostate gland, PMID 24457600
RNF2 (RING1B) physically associates with CISD1 (physical association). coimmunoprecipitation, epithelial cell, prostate gland, PMID 24457600
RNF2 (RING1B) physically associates with CLN6 (physical association). coimmunoprecipitation, epithelial cell, prostate gland, PMID 24457600
RNF2 (RING1B) physically associates with CLTCL1 (physical association). anti bait coimmunoprecipitation, epithelial cell, prostate gland, PMID 24457600
RNF2 (RING1B) physically associates with CNBP (physical association). anti bait coimmunoprecipitation, epithelial cell, prostate gland, PMID 24457600
RNF2 (RING1B) physically associates with CNBP (physical association). coimmunoprecipitation, epithelial cell, prostate gland, PMID 24457600
RNF2 (RING1B) physically associates with COMT (physical association). coimmunoprecipitation, epithelial cell, prostate gland, PMID 24457600
RNF2 (RING1B) physically associates with COPA (physical association). anti bait coimmunoprecipitation, epithelial cell, prostate gland, PMID 24457600
RNF2 (RING1B) physically associates with COPB1 (physical association). anti bait coimmunoprecipitation, epithelial cell, prostate gland, PMID 24457600
RNF2 (RING1B) physically associates with COPG (COPG1) (physical association). anti bait coimmunoprecipitation, epithelial cell, prostate gland, PMID 24457600
RNF2 (RING1B) physically associates with COPG (physical association). anti bait coimmunoprecipitation, epithelial cell, prostate gland, PMID 24457600
RNF2 (RING1B) physically associates with CPT1A (physical association). anti bait coimmunoprecipitation, epithelial cell, prostate gland, PMID 24457600
RNF2 (RING1B) physically associates with CSDA (YBX3) (physical association). anti bait coimmunoprecipitation, epithelial cell, prostate gland, PMID 24457600
RNF2 (RING1B) physically associates with CSNK2A1 (physical association). coimmunoprecipitation, epithelial cell, prostate gland, PMID 24457600
RNF2 (RING1B) physically associates with CSNK2B (physical association). anti bait coimmunoprecipitation, epithelial cell, prostate gland, PMID 24457600
RNF2 (RING1B) physically associates with CSRP1 (physical association). anti bait coimmunoprecipitation, epithelial cell, prostate gland, PMID 24457600
RNF2 (RING1B) physically associates with CSRP2 (physical association). coimmunoprecipitation, epithelial cell, prostate gland, PMID 24457600
RNF2 (RING1B) physically associates with CTPS2 (physical association). anti bait coimmunoprecipitation, epithelial cell, prostate gland, PMID 24457600
RNF2 (RING1B) physically associates with DCAF7 (physical association). anti bait coimmunoprecipitation, epithelial cell, prostate gland, PMID 24457600
RNF2 (RING1B) physically associates with DDX18 (physical association). anti bait coimmunoprecipitation, epithelial cell, prostate gland, PMID 24457600
RNF2 (RING1B) physically associates with DDX27 (physical association). anti bait coimmunoprecipitation, epithelial cell, prostate gland, PMID 24457600
RNF2 (RING1B) physically associates with DDX31 (physical association). anti bait coimmunoprecipitation, epithelial cell, prostate gland, PMID 24457600
RNF2 (RING1B) physically associates with DDX39B (physical association). anti bait coimmunoprecipitation, epithelial cell, prostate gland, PMID 24457600
RNF2 (RING1B) physically associates with DDX3X (physical association). anti bait coimmunoprecipitation, epithelial cell, prostate gland, PMID 24457600
RNF2 (RING1B) physically associates with DDX5 (physical association). anti bait coimmunoprecipitation, epithelial cell, prostate gland, PMID 24457600
RNF2 (RING1B) physically associates with DDX50 (physical association). anti bait coimmunoprecipitation, epithelial cell, prostate gland, PMID 24457600
RNF2 (RING1B) physically associates with DDX52 (physical association). anti bait coimmunoprecipitation, epithelial cell, prostate gland, PMID 24457600
RNF2 (RING1B) physically associates with DDX56 (physical association). anti bait coimmunoprecipitation, epithelial cell, prostate gland, PMID 24457600
RNF2 (RING1B) physically associates with DHX30 (physical association). anti bait coimmunoprecipitation, epithelial cell, prostate gland, PMID 24457600
RNF2 (RING1B) physically associates with DHX9 (physical association). anti bait coimmunoprecipitation, epithelial cell, prostate gland, PMID 24457600
RNF2 (RING1B) physically associates with DKC1 (physical association). anti bait coimmunoprecipitation, epithelial cell, prostate gland, PMID 24457600
RNF2 (RING1B) physically associates with DNAJA2 (physical association). anti bait coimmunoprecipitation, epithelial cell, prostate gland, PMID 24457600
RNF2 (RING1B) physically associates with DYNC1H1 (physical association). anti bait coimmunoprecipitation, epithelial cell, prostate gland, PMID 24457600
RNF2 (RING1B) physically associates with EEF1D (physical association). anti bait coimmunoprecipitation, epithelial cell, prostate gland, PMID 24457600
RNF2 (RING1B) physically associates with EEF2 (physical association). anti bait coimmunoprecipitation, epithelial cell, prostate gland, PMID 24457600
RNF2 (RING1B) physically associates with EIF2S1 (physical association). anti bait coimmunoprecipitation, epithelial cell, prostate gland, PMID 24457600
RNF2 (RING1B) physically associates with EIF2S2 (physical association). anti bait coimmunoprecipitation, epithelial cell, prostate gland, PMID 24457600
RNF2 (RING1B) physically associates with EIF2S3 (physical association). anti bait coimmunoprecipitation, epithelial cell, prostate gland, PMID 24457600
RNF2 (RING1B) physically associates with EIF3A (physical association). anti bait coimmunoprecipitation, epithelial cell, prostate gland, PMID 24457600
RNF2 (RING1B) physically associates with EIF3B (physical association). anti bait coimmunoprecipitation, epithelial cell, prostate gland, PMID 24457600
RNF2 (RING1B) physically associates with EIF3D (physical association). anti bait coimmunoprecipitation, epithelial cell, prostate gland, PMID 24457600
RNF2 (RING1B) physically associates with EIF3I (physical association). anti bait coimmunoprecipitation, epithelial cell, prostate gland, PMID 24457600
RNF2 (RING1B) physically associates with EIF3L (physical association). anti bait coimmunoprecipitation, epithelial cell, prostate gland, PMID 24457600
RNF2 (RING1B) physically associates with EIF4A3 (physical association). anti bait coimmunoprecipitation, epithelial cell, prostate gland, PMID 24457600
RNF2 (RING1B) physically associates with EIF6 (physical association). coimmunoprecipitation, epithelial cell, prostate gland, PMID 24457600
RNF2 (RING1B) physically associates with ELAVL1 (physical association). anti bait coimmunoprecipitation, epithelial cell, prostate gland, PMID 24457600
RNF2 (RING1B) physically associates with EMD (physical association). anti bait coimmunoprecipitation, epithelial cell, prostate gland, PMID 24457600
RNF2 (RING1B) physically associates with EPHX1 (physical association). anti bait coimmunoprecipitation, epithelial cell, prostate gland, PMID 24457600
RNF2 (RING1B) physically associates with EPRS (physical association). anti bait coimmunoprecipitation, epithelial cell, prostate gland, PMID 24457600
RNF2 (RING1B) physically associates with ERH (physical association). anti bait coimmunoprecipitation, epithelial cell, prostate gland, PMID 24457600
RNF2 (RING1B) physically associates with EWSR1 (physical association). anti bait coimmunoprecipitation, epithelial cell, prostate gland, PMID 24457600
RNF2 (RING1B) physically associates with FAM208A (physical association). anti bait coimmunoprecipitation, epithelial cell, prostate gland, PMID 24457600
RNF2 (RING1B) physically associates with FAM60A (physical association). anti bait coimmunoprecipitation, epithelial cell, prostate gland, PMID 24457600
RNF2 (RING1B) physically associates with FBL (physical association). anti bait coimmunoprecipitation, epithelial cell, prostate gland, PMID 24457600
RNF2 (RING1B) physically associates with FBRS (physical association). coimmunoprecipitation, epithelial cell, prostate gland, PMID 24457600
RNF2 (RING1B) physically associates with FLNB (physical association). anti bait coimmunoprecipitation, epithelial cell, prostate gland, PMID 24457600
RNF2 (RING1B) physically associates with FUBP3 (physical association). anti bait coimmunoprecipitation, epithelial cell, prostate gland, PMID 24457600
RNF2 (RING1B) physically associates with FYTTD1 (physical association). anti bait coimmunoprecipitation, epithelial cell, prostate gland, PMID 24457600
RNF2 (RING1B) physically associates with G3BP1 (physical association). anti bait coimmunoprecipitation, epithelial cell, prostate gland, PMID 24457600
RNF2 (RING1B) physically associates with G3BP2 (physical association). anti bait coimmunoprecipitation, epithelial cell, prostate gland, PMID 24457600
RNF2 (RING1B) physically associates with GAR1 (physical association). coimmunoprecipitation, epithelial cell, prostate gland, PMID 24457600
RNF2 (RING1B) physically associates with GATAD2B (physical association). anti bait coimmunoprecipitation, epithelial cell, prostate gland, PMID 24457600
RNF2 (RING1B) physically associates with GCN1L1 (physical association). anti bait coimmunoprecipitation, epithelial cell, prostate gland, PMID 24457600
RNF2 (RING1B) physically associates with GLL5 (physical association). coimmunoprecipitation, epithelial cell, prostate gland, PMID 24457600
RNF2 (RING1B) physically associates with GNAI2 (physical association). coimmunoprecipitation, epithelial cell, prostate gland, PMID 24457600
RNF2 (RING1B) physically associates with GNB2L1 (physical association). anti bait coimmunoprecipitation, epithelial cell, prostate gland, PMID 24457600
RNF2 (RING1B) physically associates with GPATCH4 (physical association). coimmunoprecipitation, epithelial cell, prostate gland, PMID 24457600
RNF2 (RING1B) physically associates with GTF2I (physical association). anti bait coimmunoprecipitation, epithelial cell, prostate gland, PMID 24457600
RNF2 (RING1B) physically associates with GTPBP4 (physical association). anti bait coimmunoprecipitation, epithelial cell, prostate gland, PMID 24457600
RNF2 (RING1B) physically associates with H1F0 (physical association). anti bait coimmunoprecipitation, epithelial cell, prostate gland, PMID 24457600
RNF2 (RING1B) physically associates with H1FX (physical association). anti bait coimmunoprecipitation, epithelial cell, prostate gland, PMID 24457600
RNF2 (RING1B) physically associates with H2AFY (physical association). anti bait coimmunoprecipitation, epithelial cell, prostate gland, PMID 24457600
RNF2 (RING1B) physically associates with HDAC2 (physical association). anti bait coimmunoprecipitation, epithelial cell, prostate gland, PMID 24457600
RNF2 (RING1B) physically associates with HEATR1 (physical association). anti bait coimmunoprecipitation, epithelial cell, prostate gland, PMID 24457600
RNF2 (RING1B) physically associates with HIST1H1C (physical association). coimmunoprecipitation, epithelial cell, prostate gland, PMID 24457600
RNF2 (RING1B) physically associates with HIST1H1D (physical association). coimmunoprecipitation, epithelial cell, prostate gland, PMID 24457600
RNF2 (RING1B) physically associates with HIST1H1E (physical association). coimmunoprecipitation, epithelial cell, prostate gland, PMID 24457600
RNF2 (RING1B) physically associates with HIST2H2AB (physical association). anti bait coimmunoprecipitation, epithelial cell, prostate gland, PMID 24457600
RNF2 (RING1B) physically associates with HIST3H2BB (physical association). anti bait coimmunoprecipitation, epithelial cell, prostate gland, PMID 24457600
RNF2 (RING1B) physically associates with HNRNPA0 (physical association). anti bait coimmunoprecipitation, epithelial cell, prostate gland, PMID 24457600
RNF2 (RING1B) physically associates with HNRNPA1 (physical association). anti bait coimmunoprecipitation, epithelial cell, prostate gland, PMID 24457600
RNF2 (RING1B) physically associates with HNRNPA3 (physical association). anti bait coimmunoprecipitation, epithelial cell, prostate gland, PMID 24457600
RNF2 (RING1B) physically associates with HNRNPAB (physical association). coimmunoprecipitation, epithelial cell, prostate gland, PMID 24457600
RNF2 (RING1B) physically associates with HNRNPC (physical association). anti bait coimmunoprecipitation, epithelial cell, prostate gland, PMID 24457600
RNF2 (RING1B) physically associates with HNRNPH3 (physical association). anti bait coimmunoprecipitation, epithelial cell, prostate gland, PMID 24457600
RNF2 (RING1B) physically associates with HNRNPL (physical association). anti bait coimmunoprecipitation, epithelial cell, prostate gland, PMID 24457600
RNF2 (RING1B) physically associates with HNRNPR (physical association). anti bait coimmunoprecipitation, epithelial cell, prostate gland, PMID 24457600
RNF2 (RING1B) physically associates with HNRNPU (physical association). anti bait coimmunoprecipitation, epithelial cell, prostate gland, PMID 24457600
RNF2 (RING1B) physically associates with HNRNPUL1 (physical association). anti bait coimmunoprecipitation, epithelial cell, prostate gland, PMID 24457600
RNF2 (RING1B) physically associates with HNRNPUL2 (physical association). anti bait coimmunoprecipitation, epithelial cell, prostate gland, PMID 24457600
RNF2 (RING1B) physically associates with HNRPDL (HNRNPDL) (physical association). anti bait coimmunoprecipitation, epithelial cell, prostate gland, PMID 24457600
RNF2 (RING1B) physically associates with HP1BP3 (physical association). anti bait coimmunoprecipitation, epithelial cell, prostate gland, PMID 24457600
RNF2 (RING1B) physically associates with HSD17B12 (physical association). anti bait coimmunoprecipitation, epithelial cell, prostate gland, PMID 24457600
RNF2 (RING1B) physically associates with HSPA1A (physical association; HSPA1A DNA). anti bait coimmunoprecipitation, epithelial cell, prostate gland, PMID 24457600
RNF2 (RING1B) physically associates with IK (physical association). coimmunoprecipitation, epithelial cell, prostate gland, PMID 24457600
RNF2 (RING1B) physically associates with ILF3 (physical association). anti bait coimmunoprecipitation, epithelial cell, prostate gland, PMID 24457600
RNF2 (RING1B) physically associates with IMP3 (physical association). coimmunoprecipitation, epithelial cell, prostate gland, PMID 24457600
RNF2 (RING1B) physically associates with IQGAP1 (physical association). anti bait coimmunoprecipitation, epithelial cell, prostate gland, PMID 24457600
RNF2 (RING1B) physically associates with ITM2A (physical association). coimmunoprecipitation, epithelial cell, prostate gland, PMID 24457600
RNF2 (RING1B) physically associates with IZNF346 (physical association). coimmunoprecipitation, epithelial cell, prostate gland, PMID 24457600
RNF2 (RING1B) physically associates with KCTD10 (physical association). coimmunoprecipitation, epithelial cell, prostate gland, PMID 24457600
RNF2 (RING1B) physically associates with KDM2B (physical association). anti bait coimmunoprecipitation, epithelial cell, prostate gland, PMID 24457600
RNF2 (RING1B) physically associates with KHDRBS1 (physical association). anti bait coimmunoprecipitation, epithelial cell, prostate gland, PMID 24457600
RNF2 (RING1B) physically associates with KHSRP (physical association). anti bait coimmunoprecipitation, epithelial cell, prostate gland, PMID 24457600
RNF2 (RING1B) physically associates with KIAA0020 (physical association). anti bait coimmunoprecipitation, epithelial cell, prostate gland, PMID 24457600
RNF2 (RING1B) physically associates with KIAA1244 (ARFGEF3) (physical association). anti bait coimmunoprecipitation, epithelial cell, prostate gland, PMID 24457600
RNF2 (RING1B) physically associates with KIAA1462 (physical association). anti bait coimmunoprecipitation, epithelial cell, prostate gland, PMID 24457600
RNF2 (RING1B) physically associates with KLK2 (physical association). anti bait coimmunoprecipitation, epithelial cell, prostate gland, PMID 24457600
RNF2 (RING1B) physically associates with KRR1 (physical association). anti bait coimmunoprecipitation, epithelial cell, prostate gland, PMID 24457600
RNF2 (RING1B) physically associates with L3MBTL2 (physical association). anti bait coimmunoprecipitation, epithelial cell, prostate gland, PMID 24457600
RNF2 (RING1B) physically associates with LAD1 (physical association). anti bait coimmunoprecipitation, epithelial cell, prostate gland, PMID 24457600
RNF2 (RING1B) physically associates with LARP1 (physical association). anti bait coimmunoprecipitation, epithelial cell, prostate gland, PMID 24457600
RNF2 (RING1B) physically associates with LARP7 (physical association). anti bait coimmunoprecipitation, epithelial cell, prostate gland, PMID 24457600
RNF2 (RING1B) physically associates with LAS1L (physical association). anti bait coimmunoprecipitation, epithelial cell, prostate gland, PMID 24457600
RNF2 (RING1B) physically associates with LDHB (physical association). anti bait coimmunoprecipitation, epithelial cell, prostate gland, PMID 24457600
RNF2 (RING1B) physically associates with LIMA1 (physical association). anti bait coimmunoprecipitation, epithelial cell, prostate gland, PMID 24457600
RNF2 (RING1B) physically associates with LMNB2 (physical association). anti bait coimmunoprecipitation, epithelial cell, prostate gland, PMID 24457600
RNF2 (RING1B) physically associates with LMO7 (physical association). anti bait coimmunoprecipitation, epithelial cell, prostate gland, PMID 24457600
RNF2 (RING1B) physically associates with LPP (physical association). coimmunoprecipitation, epithelial cell, prostate gland, PMID 24457600
RNF2 (RING1B) physically associates with LUC7L2 (physical association). anti bait coimmunoprecipitation, epithelial cell, prostate gland, PMID 24457600
RNF2 (RING1B) physically associates with LYAR (physical association). anti bait coimmunoprecipitation, epithelial cell, prostate gland, PMID 24457600
RNF2 (RING1B) physically associates with MAD2L1 (physical association). coimmunoprecipitation, epithelial cell, prostate gland, PMID 24457600
RNF2 (RING1B) physically associates with MAGED2 (physical association). coimmunoprecipitation, epithelial cell, prostate gland, PMID 24457600
RNF2 (RING1B) physically associates with MAGOH (physical association). coimmunoprecipitation, epithelial cell, prostate gland, PMID 24457600
RNF2 (RING1B) physically associates with MCCC1 (physical association). anti bait coimmunoprecipitation, epithelial cell, prostate gland, PMID 24457600
RNF2 (RING1B) physically associates with MCM7 (physical association). anti bait coimmunoprecipitation, epithelial cell, prostate gland, PMID 24457600
RNF2 (RING1B) physically associates with MGA (physical association). anti bait coimmunoprecipitation, epithelial cell, prostate gland, PMID 24457600
RNF2 (RING1B) physically associates with MRPL11 (physical association). anti bait coimmunoprecipitation, epithelial cell, prostate gland, PMID 24457600
RNF2 (RING1B) physically associates with MRPL48 (physical association). coimmunoprecipitation, epithelial cell, prostate gland, PMID 24457600
RNF2 (RING1B) physically associates with MRPS17 (physical association). coimmunoprecipitation, epithelial cell, prostate gland, PMID 24457600
RNF2 (RING1B) physically associates with MRPS21 (physical association). coimmunoprecipitation, epithelial cell, prostate gland, PMID 24457600
RNF2 (RING1B) physically associates with MRPS22 (physical association). coimmunoprecipitation, epithelial cell, prostate gland, PMID 24457600
RNF2 (RING1B) physically associates with MRPS26 (physical association). anti bait coimmunoprecipitation, epithelial cell, prostate gland, PMID 24457600
RNF2 (RING1B) physically associates with MRPS7 (physical association). coimmunoprecipitation, epithelial cell, prostate gland, PMID 24457600
RNF2 (RING1B) physically associates with MRTO4 (physical association). anti bait coimmunoprecipitation, epithelial cell, prostate gland, PMID 24457600
RNF2 (RING1B) physically associates with MSI2 (physical association). coimmunoprecipitation, epithelial cell, prostate gland, PMID 24457600
RNF2 (RING1B) physically associates with MTA1 (physical association). coimmunoprecipitation, epithelial cell, prostate gland, PMID 24457600
RNF2 (RING1B) physically associates with MYBBP1A (physical association). anti bait coimmunoprecipitation, epithelial cell, prostate gland, PMID 24457600
RNF2 (RING1B) physically associates with MYEF2 (physical association). anti bait coimmunoprecipitation, epithelial cell, prostate gland, PMID 24457600
RNF2 (RING1B) physically associates with MYL6B (physical association). anti bait coimmunoprecipitation, epithelial cell, prostate gland, PMID 24457600
RNF2 (RING1B) physically associates with NAT10 (physical association). anti bait coimmunoprecipitation, epithelial cell, prostate gland, PMID 24457600
RNF2 (RING1B) physically associates with NCL (physical association). anti bait coimmunoprecipitation, epithelial cell, prostate gland, PMID 24457600
RNF2 (RING1B) physically associates with NDUFA4 (physical association). coimmunoprecipitation, epithelial cell, prostate gland, PMID 24457600
RNF2 (RING1B) physically associates with NDUFA9 (physical association). coimmunoprecipitation, epithelial cell, prostate gland, PMID 24457600
RNF2 (RING1B) physically associates with NDUFS1 (physical association). anti bait coimmunoprecipitation, epithelial cell, prostate gland, PMID 24457600
RNF2 (RING1B) physically associates with NFXL1 (physical association). anti bait coimmunoprecipitation, epithelial cell, prostate gland, PMID 24457600
RNF2 (RING1B) physically associates with NHP2 (physical association). anti bait coimmunoprecipitation, epithelial cell, prostate gland, PMID 24457600
RNF2 (RING1B) physically associates with NHP2L1 (physical association). coimmunoprecipitation, epithelial cell, prostate gland, PMID 24457600
RNF2 (RING1B) physically associates with NIFK (MKI67IP) (physical association). coimmunoprecipitation, epithelial cell, prostate gland, PMID 24457600
RNF2 (RING1B) physically associates with NME3 (physical association). coimmunoprecipitation, epithelial cell, prostate gland, PMID 24457600
RNF2 (RING1B) physically associates with NOL11 (physical association). anti bait coimmunoprecipitation, epithelial cell, prostate gland, PMID 24457600
RNF2 (RING1B) physically associates with NOL6 (physical association). anti bait coimmunoprecipitation, epithelial cell, prostate gland, PMID 24457600
RNF2 (RING1B) physically associates with NOL7 (physical association). coimmunoprecipitation, epithelial cell, prostate gland, PMID 24457600
RNF2 (RING1B) physically associates with NOL9 (physical association). anti bait coimmunoprecipitation, epithelial cell, prostate gland, PMID 24457600
RNF2 (RING1B) physically associates with NOP2 (physical association). anti bait coimmunoprecipitation, epithelial cell, prostate gland, PMID 24457600
RNF2 (RING1B) physically associates with NOP58 (physical association). anti bait coimmunoprecipitation, epithelial cell, prostate gland, PMID 24457600
RNF2 (RING1B) physically associates with NSA2 (physical association). coimmunoprecipitation, epithelial cell, prostate gland, PMID 24457600
RNF2 (RING1B) physically associates with NUDT16L1 (physical association). anti bait coimmunoprecipitation, epithelial cell, prostate gland, PMID 24457600
RNF2 (RING1B) physically associates with NUMA1 (physical association). anti bait coimmunoprecipitation, epithelial cell, prostate gland, PMID 24457600
RNF2 (RING1B) physically associates with NUP205 (physical association). anti bait coimmunoprecipitation, epithelial cell, prostate gland, PMID 24457600
RNF2 (RING1B) physically associates with NUP93 (physical association). anti bait coimmunoprecipitation, epithelial cell, prostate gland, PMID 24457600
RNF2 (RING1B) physically associates with OCIAD2 (physical association). coimmunoprecipitation, epithelial cell, prostate gland, PMID 24457600
RNF2 (RING1B) physically associates with OTUB1 (physical association). coimmunoprecipitation, epithelial cell, prostate gland, PMID 24457600